Atrazine
Poeciliopsis lucida, Comparative Toxicogenomics Database, MeSH D001280

Effects on cell and tissue processes:
- Atrazine results in decreased cellular metabolic process, in Hepatocytes, Cell Line, Tumor (PMID 35608517)
- Acetylcysteine inhibits the reaction [[[Atrazine affects cellular response to chemical stimulus] which results in decreased metabolism of Tretinoin] which results in increased abundance of Tretinoin], in Hepatocytes, Cell Line, Tumor, Intracellular Space (PMID 35608517)
- Atrazine affects cellular response to chemical stimulus, in Hepatocytes, Cell Line, Tumor, Intracellular Space (PMID 35608517)
- [Atrazine affects cellular response to chemical stimulus] which affects the metabolism of Tretinoin, in Hepatocytes, Cell Line, Tumor, Intracellular Space (PMID 35608517)
- [[Atrazine affects cellular response to chemical stimulus] which affects the metabolism of Tretinoin] which results in increased abundance of Alitretinoin, in Hepatocytes, Cell Line, Tumor, Intracellular Space (PMID 35608517)
- [Atrazine affects cellular response to chemical stimulus] which results in decreased metabolism of Tretinoin, in Hepatocytes, Cell Line, Tumor, Intracellular Space (PMID 35608517)
- [[Atrazine affects cellular response to chemical stimulus] which results in decreased metabolism of Tretinoin] which results in increased abundance of Tretinoin, in Hepatocytes, Cell Line, Tumor, Intracellular Space (PMID 35608517)
- [Atrazine affects cellular response to chemical stimulus] which results in increased abundance of Tretinoin, in Hepatocytes, Cell Line, Tumor, Intracellular Space (PMID 35608517)
- Atrazine affects lipid catabolic process, in Hepatocytes, Cell Line, Tumor (PMID 35608517)
- [Atrazine affects lipid catabolic process] which results in increased abundance of Malondialdehyde, in Hepatocytes, Cell Line, Tumor (PMID 35608517)
